EC 2.4.1.20: cellobiose phosphorylase (BRENDA) (part 3 of 3)
Reaction: cellobiose + phosphate = alpha-D-glucose 1-phosphate + D-glucose

Function:
- metabolism (the enzyme is essential for growth on cellulose); Ruminiclostridium cellulolyticum [Liu 2019]

Expression:
- up-regulated (enzyme expression is induced during cellulose growth); Ruminiclostridium cellulolyticum [Liu 2019]

Variants:
- method development using the enzyme for production of D-glucose 1-phosphate, which is an expensive substrate for synthesis of amylose by alpha-glucan phosphorylase, overview; Acetivibrio thermocellus [Yanase 2007]
- random, site-saturation, and site-directed mutagenesis for directed evolution in order to create enzyme variants with significantly increased lactose phosphorylase activity, useful for the production of alpha-D-galactose 1-phosphate, overview. Location of mutations in the 3D structure, overview; Cellulomonas uda [De Groeve 2009]
- A397V (random, site-saturation, and site-directed mutagenesis, the mutant enzyme shows reduced activity with lactose compared to the wild-type enzyme); Cellulomonas uda [De Groeve 2009]
- A397V/T508A/A512T/D557N/N667T/G681S (random, site-saturation, and site-directed mutagenesis, the mutant enzyme shows 3fold increased activity with lactose and 6fold decreased activity with cellobiose compared to the wild-type enzyme); Cellulomonas uda [De Groeve 2009]
- A423S (mutation introduced to increase thermostability, mutant displays a half-life of 11.3 min at 70°C); Acetivibrio thermocellus [Ye 2012]
- A512T (random, site-saturation, and site-directed mutagenesis, the mutant enzyme shows similar activity with lactose compared to the wild-type enzyme); Cellulomonas uda [De Groeve 2009]
- A781K (mutation introduced to increase thermostability, mutant displays a half-life of 15.3 min at 70°C); Acetivibrio thermocellus [Ye 2012]
- C485A (the mutant shows 43% of wild type activity with cellobiose. The mutant shows higher preference for D-glucosamine than the wild type enzyme); Ruminococcus albus [Hamura 2013]
- D557N (random, site-saturation, and site-directed mutagenesis, the mutant enzyme shows similar activity with lactose compared to the wild-type enzyme); Cellulomonas uda [De Groeve 2009]
- E649C (mutant accepts methyl beta-D-glucoside and ethyl beta-D-glucoside as substrates); Cellulomonas uda [De Groeve 2010]
- E654A (inactive); Ruminococcus albus [Hamura 2013]
- E654D (inactive); Ruminococcus albus [Hamura 2013]
- G681S (random, site-saturation, and site-directed mutagenesis, the mutant enzyme shows reduced activity with lactose compared to the wild-type enzyme); Cellulomonas uda [De Groeve 2009]
- N156D/N163D/T508I/E649G/N667A (mutant with very broad acceptor specificity); Cellulomonas uda [De Groeve 2010]
- Q130H/K131Y/S411G/A423S/A781K (mutations introduced to increase thermostability, mutant displays a half-life of 17.7 min at 70°C); Acetivibrio thermocellus [Ye 2012]
- R48R/Q130H/K131Y/K142R/S411G/A423S/V526A/A781K (mutations introduced to increase thermostability, mutant displays a half-life of 24.6 min at 70°C); Acetivibrio thermocellus [Ye 2012]
- S411G (mutation introduced to increase thermostability, mutant displays a half-life of 13.6 min at 70°C); Acetivibrio thermocellus [Ye 2012]
- T508A/N667T (random, site-saturation, and site-directed mutagenesis, the mutant enzyme shows increased activity with lactose compared to the wild-type enzyme); Cellulomonas uda [De Groeve 2009]
- T508I/E649C/N667A (triple mutation broadens acceptor specificity); Cellulomonas uda [De Groeve 2010]
- T508I/N667A (mutant accepts methyl beta-D-glucoside and ethyl beta-D-glucoside as substrates); Cellulomonas uda [De Groeve 2010]
- T508I/N667A (random, site-saturation, and site-directed mutagenesis, the mutant enzyme shows 7.5fold increased activity with lactose compared to the wild-type enzyme); Cellulomonas uda [De Groeve 2009]
- Y47H (the mutation is responsible for improved cellobiose consumption in the presence of xylose. The mutation alters the conformation of the enzyme dimer complex to reduce xylose binding to the active site); Saccharophagus degradans [Chomvong 2017]
- Y47H/K256/E270D/I384L/N488D/N578S/Y631F (the mutant strain shows improved growth and cellobiose consumption in comparison to the strain expressing wild type enzyme); Saccharophagus degradans [Chomvong 2017]
- Y648A (inactive); Ruminococcus albus [Hamura 2013]
- Y648F (The mutant shows 23% of wild type activity with cellobiose. Apparent kcat/Km values of the mutant for D-mannose and 2-deoxy-D-glucose are 8.2 and 4.0fold higher than those of the wild type enzyme, respectively); Ruminococcus albus [Hamura 2013]
- Y648V (the mutant shows 0.888% of wild type activity with cellobiose and has synthetic activity toward N-acetyl-D-glucosamine); Ruminococcus albus [Hamura 2013]

Subunits:
- x * 120000, SDS-PAGE; Thermosipho africanus [Wu 2017]
- x * 93500, calculated from amino acid sequence; Ruminiclostridium cellulolyticum [Liu 2019]
- dimer; Cellulomonas gilvus [Hidaka 2006]
- dimer (2 * 85000, gel filtration, SDS-PAGE); Cellulomonas gilvus, Acetivibrio thermocellus, Thermotoga maritima [Kitaoka 1992b, Tanaka 1995, Rajashekhara 2002]
- dimer (2 * 94000, SDS-PAGE); Ruminococcus albus [Hamura 2012]
- monomer (1 * 92000, SDS-PAGE); Cellulomonas uda [Nidetzky 2004]
- monomer (1 * 92000, SDS-PAGE, native PAGE); Acetivibrio thermocellus [Kim 2002]
- monomer (1 * 93000, SDS-PAGE, gel filtration); Thermoclostridium stercorarium [Reichenbecher 1997]
- tetramer (4 * 72000, gel filtration, SDS-PAGE); Cellulomonas gilvus [Sasaki 1983, Sasaki 1988]

Molecular weight:
- 150000 Da (gel filtration); Acetivibrio thermocellus, Thermotoga maritima [Tanaka 1995, Rajashekhara 2002]
- 180000 Da (gel filtration); Cellulomonas gilvus [Kitaoka 1992b]
- 187000 Da (gel filtration); Ruminococcus albus [Hamura 2012]
- 280000 Da (gel filtration); Cellulomonas gilvus [Sasaki 1983, Sasaki 1988]
- 72000 Da (SDS-PAGE); Cellulomonas gilvus [Sasaki 1983, Sasaki 1988]
- 85000 Da (SDS-PAGE); Cellulomonas gilvus, Acetivibrio thermocellus, Thermotoga maritima [Kitaoka 1992b, Tanaka 1995, Rajashekhara 2002]
- 90000 Da (gel filtration); Cellulomonas uda [Nidetzky 2004]
- 92000 Da (1 * 92000, SDS-PAGE); Cellulomonas uda [Nidetzky 2004]
- 92000 Da (SDS-PAGE, native PAGE); Acetivibrio thermocellus [Kim 2002]
- 93000 Da (SDS-PAGE); Thermotoga neapolitana [Yernool 2000]
- 93000 Da (SDS-PAGE, gel filtration); Thermoclostridium stercorarium [Reichenbecher 1997]
- 93760 Da (calculated from DNA-sequence); Acetivibrio thermocellus [Kim 2002]
- 94000 Da (2 * 94000, SDS-PAGE); Ruminococcus albus [Hamura 2012]
- 94320 Da (calculated from DNA-sequence); Thermotoga maritima [Rajashekhara 2002]

pH optimum:
- 5; Thermotoga neapolitana [Yernool 2000]
- 6; Ruminococcus albus [Hamura 2013]
- 6 (assay at); Thermotoga maritima [Kim 2018a]
- 6-7; Thermoclostridium stercorarium [Reichenbecher 1997]
- 6-9; Acetivibrio thermocellus [Tanaka 1995]
- 6.2; Thermotoga maritima, Ruminococcus albus [Rajashekhara 2002, Hamura 2012]
- 6.5; Cellulomonas uda [Zhong 2019]
- 6.5 (with D-xylose and 2-deoxyglucose as acceptor); Acetivibrio thermocellus [Alexander 1968]
- 6.6 (assay at); Cellulomonas uda [De Groeve 2009]
- 7; Cellulomonas gilvus [Kitaoka 2001]
- 7 (assay at); Acetivibrio thermocellus [Hong 2008, Kino 2008]
- 7 (forward and reverse reaction); Cellulomonas gilvus [Kitaoka 1992b]
- 7.5; Thermosipho africanus [Wu 2017]
- 7.5 (with D-glucosamine as acceptor); Acetivibrio thermocellus [Alexander 1968]
- 7.6; Cellulomonas gilvus [Sasaki 1983, Sasaki 1988]
- 8 (assay at); Cellulomonas gilvus [Suzuki 2010]

pH range:
- 3-10; Acetivibrio thermocellus [Tanaka 1995]
- 4-9; Thermotoga maritima [Rajashekhara 2002]
- 4-9.5 (the enzyme shows more than 50% activity between pH 4.0 and 9.5); Thermosipho africanus [Wu 2017]
- 4.5-9; Acetivibrio thermocellus [Alexander 1968]
- 5-8 (50% activity); Thermoclostridium stercorarium [Reichenbecher 1997]
- 6-8 (the enzyme shows more than 80% activity between pH 6.0 and 8.0); Cellulomonas uda [Zhong 2019]

Temperature optimum:
- 37 °C (assay at); Acetivibrio thermocellus, Cellulomonas uda [Hong 2008, De Groeve 2009]
- 38 °C (assay at); Cellulomonas gilvus [Suzuki 2010]
- 40 °C (assay at); Acetivibrio thermocellus [Kino 2008]
- 45 °C; Cellulomonas uda [Zhong 2019]
- 50 °C; Ruminococcus albus [Hamura 2012]
- 60 °C; Acetivibrio thermocellus [Tanaka 1995]
- 60 °C (wild-type); Acetivibrio thermocellus [Ye 2012]
- 65 °C; Thermoclostridium stercorarium [Reichenbecher 1997]
- 75 °C; Thermosipho africanus [Wu 2017]
- 75 °C (assay at); Thermotoga maritima [Kim 2018a]
- 80 °C; Thermotoga maritima [Rajashekhara 2002]
- 80 °C (mutant R48R/Q130H/K131Y/K142R/S411G/A423S/V526A/A781K); Acetivibrio thermocellus [Ye 2012]
- 85 °C; Thermotoga neapolitana [Yernool 2000]

Temperature range:
- 20-80 °C (very low activity at 20 and 80°C); Acetivibrio thermocellus [Tanaka 1995]
- 40-50 °C (the enzyme shows more than 80% activity between 40 and 50°C); Cellulomonas uda [Zhong 2019]
- 40-95 °C; Thermotoga maritima [Rajashekhara 2002]
- 50-90 °C (the enzyme shows more than 50% activity between 50 and 90°C); Thermosipho africanus [Wu 2017]

pH stability:
- 4-9 (most stable at pH 7, rapid loss of activity at different pH); Acetivibrio thermocellus [Tanaka 1995]
- 5.5-8.5 (the enzyme remains stable over the pH range of 5.5 to 8.5); Ruminococcus albus [Hamura 2013]
- 5.5-8.8 (stable within); Ruminococcus albus [Hamura 2012]

Thermal stability:
- 100 °C (complete loss of activity after heating for 30 min at pH 6-8); Thermotoga maritima [Rajashekhara 2002]
- 37-60 °C (in contrast to the rapid inactivation at 60°C, the enzyme is remarkably stable at 37°C. At 50°C, the enzyme retains over 58% of its initial activity after 24 h); Acetivibrio thermocellus [De Winter 2015]
- 40 °C (inactivated above); Cellulomonas gilvus [Sasaki 1983, Sasaki 1988]
- 40 °C (stable up to); Ruminococcus albus [Hamura 2012]
- 40 °C (the enzyme is stable below 40°C); Ruminococcus albus [Hamura 2013]
- 50 °C (unstable above); Acetivibrio thermocellus [Tanaka 1995]
- 60 °C (complete inactivation within 10 min); Cellulomonas gilvus [Sasaki 1983, Sasaki 1988]
- 60 °C (stable for at least 42 h); Thermoclostridium stercorarium [Reichenbecher 1997]
- 70 °C (half-life of wild-type 8.3 min, mutant Q130H/K131Y/S411G/A423S/A781K 17.7 min, mutant R48R/Q130H/K131Y/K142R/S411G/A423S/V526A/A781K 24.6 min); Acetivibrio thermocellus [Ye 2012]
- 70 °C (less than 10% loss of activity after heating for 30 min at pH 6-8); Thermotoga maritima [Rajashekhara 2002]
- 75 °C (the enzyme retains 80% of its initial activity after incubating at 75°C and pH 7.5 for 30 min); Thermosipho africanus [Wu 2017]
- 85 °C (active for 2 h in presence of substrate, without substrate little activity after 15 min); Thermotoga neapolitana [Yernool 2000]
- 90 °C (25% loss of activity after heating for 30 min at pH 6-8); Thermotoga maritima [Rajashekhara 2002]

Stability:
- enzyme immobilization with cross-linked enzyme aggregates boosts the half-life at 50°C from 34 h to almost 11 days; Acetivibrio thermocellus [De Winter 2015]
- storage of purified enzyme at -20°C without thiol reagents causes rapid loss of activity; Cellulomonas gilvus [Sasaki 1983, Sasaki 1988]

Organic solvents:
- Ethanol (ethanol reduces the time required to reduce the initial enzymatic activity by 50% at 50°C from over 32 h to less than 1 h); Acetivibrio thermocellus [De Winter 2015]
- Ethyl acetate (the enzyme displays a relative activity of 92% in 37.5% (v/v) ethyl acetate); Acetivibrio thermocellus [De Winter 2015]
- Methanol (methanol reduces the time required to reduce the initial enzymatic activity by 50% at 50°C from over 32 h to less than 4 h); Acetivibrio thermocellus [De Winter 2015]

Crystal structure:
- at 25°C using the sitting-drop vapour diffusion method. Cellobiose phosphorylase-SO4 and cellobiose phosphorylase-PO4 structures are determined at 2.0 and 2.1 A resolution to R factor (Rfree) of 17.6% (21.3%) and 18.0% (22%) respectively. The pH values for crystallization are pH 8.2 for cellobiose phosphorylase-PO4 and pH 6.5 for cellobiose phosphorylase-SO4.; Cellulomonas gilvus [Hidaka 2006]
- crystallization of recombinant enzyme by the sitting-drop vapour-diffusion method using 10 mg/ml purified enzyme, 1.5 M ammonium sulfate, 0.1 M MES buffer pH 7.0 and 5 mM glucose. A suitable crystal is obtained after 10 d incubation at 298 K. The crystal belongs to space group P2(1), with unit-cell parameters a = 84.77, b = 98.31, c = 104.04 A, beta = 102.73°. X-ray diffraction data to 2.1 A resolution collected at KEK-PF BL-5A; Cellulomonas gilvus [Hidaka 2004]
- in complex with phosphate, to 2.4 A resolution. Enzyme is composed of four distinct domains, an N-terminal domain with residues 1-279, a helical linker with residues 280-314, an (alpha/beta)6-barrel domain with residues 321-734, and a C-terminal beta-sandwich domain with residues 315-320 and 735-811. The side chains of His653, Gln699 and Thr718 and the backbone N-atom of Gly719 coordinate the phosphate bound in the interior of the (alpha/beta)6-barrel domain. Two short helical extensions, residues 158-169, from the N-terminal domain of the adjacent subunit extend into the cleft which runs along the face of the (alpha/beta)6-barrel domain, forming an active-site pocket. An additional loop, residues 488-507, lays on top of the active-site pocket, forming a restrictive active-site pocket that is large enough to bind a disaccharide but not large enough to bind an oligosaccharide; Acetivibrio thermocellus [Bianchetti 2011]

Cloning:
- co-expressed with beta-glucanase GuxA in Caldicellulosiruptor bescii; Thermotoga maritima [Kim 2019]
- CP gene, expression of His-tagged wild-type and mutant enzymes in Escherichia coli; Cellulomonas uda [De Groeve 2009]
- expressed in Escherichia coli; Cellulomonas gilvus, Thermotoga maritima, Acetivibrio thermocellus [Kitaoka 2001, Rajashekhara 2002, Kim 2002]
- expressed in Escherichia coli BL21 (DE3); Cellulomonas gilvus [Kitaoka 2006]
- expressed in Escherichia coli BL21 cells; Cellulomonas uda [Zhong 2019]
- expressed in Escherichia coli BL21(DE3) cells; Ruminococcus albus, Ruminiclostridium cellulolyticum, Thermosipho africanus [Hamura 2013, Liu 2019, Wu 2017]
- expressed in Escherichia coli BL21-CodonPlus(DE3) RIPL cells; Ruminococcus albus [Devendran 2016]
- expressed in Escherichia coli JW0987 cells; Acetivibrio thermocellus [De Winter 2015]
- expressed in Escherichia coli strain BL21 (DE3); Acetivibrio thermocellus [Ohdan 2007]
- expressed in Escherichia coli, part of oligosaccharide catabolic cluster; Thermotoga neapolitana [Yernool 2000]
- expressed in Saccharomyces cerevisiae strain D452-2; Acetivibrio thermocellus, Cellulomonas gilvus, Acetivibrio cellulolyticus, Saccharophagus degradans, Cellulosilyticum lentocellum [Ha 2013, Chomvong 2017, Kim 2018b, Lee 2017]
- expressed in Saccharomyces cerevisiae strain D452-2 and Escherichia coli BL21(DE3); Saccharophagus degradans [Chomvong 2014]
- expression in Escherichia coli; Acetivibrio thermocellus, Ruminococcus albus, Cellulomonas gilvus, Cellulomonas uda [Yanase 2007, Hamura 2012, Singh 2010, Wildberger 2012]
- expression of a cellobiose phosphorylase from Thermotoga maritima in Caldicellulosiruptor bescii improves the phosphorolytic pathway and results in a dramatic increase in cellulolytic activity; Thermotoga maritima [Kim 2018a]
- expression of a functional recombinant enzyme containing an N-terminal metal affinity fusion peptide in Escherichia coli. Catalytic properties of the natural enzyme are retained completely in the recombinant cellobiose phosphorylase; Cellulomonas uda [Nidetzky 2004]
- expression of intein-tagged enzyme in Escherichia coli strain BL21, subcloning in Escherichia coli strain DH5alpha; Acetivibrio thermocellus [Hong 2008]

Purification:
- His-bind resin column chromatography; Saccharophagus degradans [Chomvong 2014]
- Histrap column chromatography, HiTrap Q column chromatography and Superdex 200 gel filtration; Ruminococcus albus [Devendran 2016]
- Ni-chelating column chromatography and HiTrap Q column chromatography; Thermosipho africanus [Wu 2017]
- Ni-chelating column chromatography, and gel filtration; Ruminococcus albus [Hamura 2013]
- Ni-NTA agarose slurry, Superdex 200 column and Mono Q column; Acetivibrio thermocellus [Ohdan 2007]
- Ni-NTA column chromatography; Acetivibrio thermocellus [De Winter 2015]
- Ni-NTA resin column chromatography and Mono Q column chromatography; Ruminiclostridium cellulolyticum [Liu 2019]
- recombinant enzyme; Cellulomonas uda [Nidetzky 2004]
- recombinant enzyme from E. coli; Thermotoga neapolitana, Acetivibrio thermocellus [Yernool 2000, Kim 2002]
- recombinant enzyme with a cellobiose-binding intein tag, development of a simple, low-cost, and scalable protein purification method using a biodegradable regenerated amorphous cellulose, affinity adsorption on regenerated amorphous cellulose followed by intein self-cleavage, method evaluation, overview; Acetivibrio thermocellus [Hong 2008]
- recombinant His-tagged wild-type and mutant enzymes from Escherichia coli by immobilized metal ion affinity chromatography; Cellulomonas uda [De Groeve 2009]
- use of thiol reagent necessary during purification to maintain activity; Cellulomonas gilvus [Sasaki 1988]

Application:
- analysis (quantitative determination of cellobiose in presence of glucose or glucose-1-phosphate); Cellulomonas gilvus [Kitaoka 2001]
- synthesis (ability of the phosphorylase to utilize alpha-D -glucose 1-fluoride as alternate glucosyl donor in place of alpha-D-glucose 1-phosphate for the synthesis of alpha-1,4-glucosides under thermodynamic control in close to 100% yield); Cellulomonas uda [Nidetzky 2004]
- synthesis (enzymatic cellobiose synthesis from starch using two phosphorylases: glucan phosphorylase, from Klebsiella pneumoniae, converts glucose residues in the starch into glucose-1-phosphate, removal of phosphate, and glucose-1-phosphate is incubated with alpha-D-glucose and is converted into cellobiose by recombinant cellobiose phosphorylase, removal of phosphate, 60% cellobiose yield from glucose 1-phosphate and, at least, 23.7% cellobiose yield from starch, method optimization, overview); Cellulomonas gilvus [Suzuki 2010]
- synthesis (the cellobiose phosphorylases in the cell extract is used to synthesize radiolabeled cellodextrins with a degree of polymerization (DP=2-6) from non-radioactive glucose-1-phosphate and radioactive glucose. For cellobiose synthesis, the reaction is carried out at 60°C for 30 min with crude enzyme. After an impluse feed of radiolabeled cellobiose to a Clostridium thermocellum culture, the intracellular sugar levels are measured: the largest amount of radioactivity is cellobiose with lesser amounts of glucose, cellotriose, and cellotetraose, and an average degree of polymerization of intracellular cellodextrins is ca. 2); Acetivibrio thermocellus [Zhang 2006]
- synthesis (the enzyme is useful for production of D-glucose 1-phosphate, an expensive substrate for other enzymatic syntheses); Acetivibrio thermocellus [Yanase 2007]
- synthesis (the enzyme is useful for synthesis of alkyl beta-glucosides, overview); Acetivibrio thermocellus [Kino 2008]
- synthesis expression of enzyme in Escherichia coli and study on the role of molecular chaperones and growth temperature on the solubilization of enzyme overexpressed in Escherichia coli. The growth of host at low temperature enhances enzyme in soluble fraction. Similarly, induction of target gene at low level of IPTG also yields more enzyme in the soluble fraction. Coexpression of the target gene with molecular chaperones GroESL and KODH does not enhance the solubilization under in vivo conditions; Cellulomonas gilvus [Singh 2010]

Names used:
- Cbp; Acetivibrio thermocellus, Cellulomonas gilvus, Saccharophagus degradans, Ruminococcus albus, Acetivibrio cellulolyticus, Cellulosilyticum lentocellum, Cellulomonas uda, Thermosipho africanus [Zhang 2006, Hidaka 2006, Fushinobu 2008, Ye 2012, Chomvong 2014, Hamura 2013, Ha 2013, Chomvong 2017, Zhong 2019, Kim 2018b, Lee 2017, Wu 2017]
- Cbp (cellobiose phosphorylase); Cellulomonas gilvus [Kitaoka 2006]
- CbpA; Ruminiclostridium cellulolyticum [Liu 2019]
- cellobiose phosphorylase A; Ruminiclostridium cellulolyticum [Liu 2019]
- CPase; Acetivibrio thermocellus [Kino 2008]
- CuCbP; Cellulomonas uda [Nidetzky 2000, Nidetzky 2004]
- GH94 cellobiose phosphorylase; Cellulomonas gilvus [Fushinobu 2008]
- lactose phosphorylase (created through directed evolution); Cellulomonas uda [De Groeve 2009]
- ra2122; Ruminococcus albus [Devendran 2016]
- THA_1941; Thermosipho africanus [Wu 2017]
- Tm_1848; Thermotoga maritima [Kim 2018a]

References:
[Reichenbecher 1997] Reichenbecher, M.; Lottspeich, F.; Bronnenmeier, K. Purification and properties of a cellobiose phosphorylase (CepA) and a cellodextrin phosphorylase (CepB) from the cellulolytic thermophile Clostridium stercorarium (1997), Eur. J. Biochem., 247, 262-267.
[Alexander 1968] Alexander, J.K. Purification and specificity of cellobiose phosphorylase from Clostridium thermocellum (1968), J. Biol. Chem., 243, 2899-2904.
[Sasaki 1983] Sasaki, T.; Tanaka, T.; Nakagawa, S.; Kainuma, K. Purification and properties of Cellvibrio gilvus cellobiose phosphorylase (1983), Biochem. J., 209, 803-807.
[Sasaki 1988] Sasaki, T. Cellobiose phosphorylase from Cellovibrio gilvus (1988), Methods Enzymol., 160, 468-472.
[Kitaoka 1992b] Kitaoka, M.; Sasaki, T.; Taniguchi, H. Phosphorolytic reaction of Cellvibrio gilvus cellobiose phosphorylase (1992), Biosci. Biotechnol. Biochem., 56, 652-655.
[Tanaka 1995] Tanaka, K.; Kawaguchi, T.; Imada, Y.; Ooi, T.; Arai, M. Purification and properties of cellobiose phosphorylase from Clostridium thermocellum (1995), J. Ferment. Bioeng., 79, 212-216.
[Nidetzky 2000] Nidetzky, B.; Eis, C.; Albert, M. Role of non-covalent enzyme-substrate interactions in the reaction catalysed by cellobiose phosphorylase from Cellulomonas uda (2000), Biochem. J., 351, 649-659.
[Yernool 2000] Yernool, D.A.; McCarthy, J.K.; Eveleigh, D.E.; Bok, J.D. Cloning and characterization of the glucooligosaccharide catabolic pathway beta-glucan glucohydrolase and cellobiose phosphorylase in the marine hyperthermophile Thermotoga neapolitana (2000), J. Bacteriol., 182, 5172-5179.
[Kitaoka 2001] Kitaoka, M.; Aoyagi, C.; Hayashi, K. Colorimetric quantification of cellobiose employing cellobiose phosphorylase (2001), Anal. Biochem., 292, 163-166.
[Rajashekhara 2002] Rajashekhara, E.; Kitaoka, M.; Kim, Y.K.; Hayashi, K. Characterization of a cellobiose phosphorylase from a hyperthermophilic eubacterium, Thermotoga maritima MSB8 (2002), Biosci. Biotechnol. Biochem., 66, 2578-2586.
[Kim 2002] Kim, Y.K.; Kitaoka, M.; Krishnareddy, M.; Mori, Y.; Hayashi, K. Kinetic studies of a recombinant cellobiose phosphorylase (CBP) of the Clostridium thermocellum YM4 strain expressed in Escherichia coli (2002), J. Biochem., 132, 197-203.
[Hidaka 2004] Hidaka, M.; Kitaoka, M.; Hayashi, K.; Wakagi, T.; Shoun, H.; Fushinobu, S. Crystallization and preliminary X-ray analysis of cellobiose phosphorylase from Cellvibrio gilvus (2004), Acta Crystallogr. Sect. D, 60, 1877-1878.
[Nidetzky 2004] Nidetzky, B.; Griessler, R.; Schwarz, A.; Splechtna, B. Cellobiose phosphorylase from Cellulomonas uda: gene cloning and expression in Escherichia coli, and application of the recombinant enzyme in a 'glycosynthase-type' reaction (2004), J. Mol. Catal. B, 29, 241-248.
[Zhang 2006] Zhang, Y.H.; Lynd, L.R. Biosynthesis of radiolabeled cellodextrins by the Clostridium thermocellum cellobiose and cellodextrin phosphorylases for measurement of intracellular sugars (2006), Appl. Microbiol. Biotechnol., 70, 123-129.
[Hidaka 2006] Hidaka, M.; Kitaoka, M.; Hayashi, K.; Wakagi, T.; Shoun, H.; Fushinobu, S. Structural dissection of the reaction mechanism of cellobiose phosphorylase (2006), Biochem. J., 398, 37-43.
[Kitaoka 2006] Kitaoka, M.; Nomura, S.; Yoshida, M.; Hayashi, K. Reaction on D-glucal by an inverting phosphorylase to synthesize derivatives of 2-deoxy-beta-D-arabino-hexopyranosyl-(1-->4)-D-glucose (2II-deoxycellobiose) (2006), Carbohydr. Res., 341, 545-549.
[Ohdan 2007] Ohdan, K.; Fujii, K.; Yanase, M.; Takaha, T.; Kuriki, T. Phosphorylase coupling as a tool to convert cellobiose into amylose (2007), J. Biotechnol., 127, 496-502.
[Fushinobu 2008] Fushinobu, S.; Mertz, B.; Hill, A.D.; Hidaka, M.; Kitaoka, M.; Reilly, P.J. Computational analyses of the conformational itinerary along the reaction pathway of GH94 cellobiose phosphorylase (2008), Carbohydr. Res., 343, 1023-1033.
[Yanase 2007] Yanase, M.; Takaha, T.; Kuriki, T. Developing and engineering enzymes for manufacturing amylose (2007), J. Appl. Glycosci., 54, 125-131.
[Hong 2008] Hong, J.; Wang, Y.; Ye, X.; Zhang, Y.H. Simple protein purification through affinity adsorption on regenerated amorphous cellulose followed by intein self-cleavage (2008), J. Chromatogr. A, 1194, 150-154.
[Kino 2008] Kino, K.; Satake, R.; Morimatsu, T.; Kuratsu, S.; Shimizu, Y.; Sato, M.; Kirimura, K. A new method of synthesis of alkyl beta-glycosides using sucrose as sugar donor (2008), Biosci. Biotechnol. Biochem., 72, 2415-2417.
[Suzuki 2010] Suzuki, M.; Kaneda, K.; Nakai, Y.; Kitaoka, M.; Taniguchi, H. Synthesis of cellobiose from starch by the successive actions of two phosphorylases (2010), N. Biotechnol., 26, 137-142.
[De Groeve 2009] De Groeve, M.; De Baere, M.; Hoflack, L.; Desmet, T.; Vandamme, E.; Soetaert, W. Creating lactose phosphorylase enzymes by directed evolution of cellobiose phosphorylase (2009), Protein Eng., 22, 393-399.
[Bianchetti 2011] Bianchetti, C.; Elsen, N.; Fox, B.; Phillips, G. Structure of cellobiose phosphorylase from Clostridium thermocellum in complex with phosphate (2011), Acta Crystallogr. Sect. F, 67, 1345-1349.
[Hamura 2012] Hamura, K.; Saburi, W.; Abe, S.; Morimoto, N.; Taguchi, H.; Mori, H.; Matsui, H. Enzymatic characteristics of cellobiose phosphorylase from Ruminococcus albus NE1 and kinetic mechanism of unusual substrate inhibition in reverse phosphorolysis (2012), Biosci. Biotechnol. Biochem., 76, 812-818.
[De Groeve 2010] De Groeve, M.R.; Remmery, L.; Van Hoorebeke, A.; Stout, J.; Desmet, T.; Savvides, S.N.; Soetaert, W. Construction of cellobiose phosphorylase variants with broadened acceptor specificity towards anomerically substituted glucosides (2010), Biotechnol. Bioeng., 107, 413-420.
[Singh 2010] Singh, S.; Purohit, M.; Aoyagi, C.; Kitaoka, M.; Hayashi, K. Effect of growth temperature, induction, and molecular chaperones on the solubilization of over-expressed cellobiose phosphorylase from Cellvibrio gilvus under in vivo conditions (2010), Biotechnol. Bioprocess Eng., 15, 273-276.
[Wildberger 2012] Wildberger, P.; Brecker, L.; Nidetzky, B. Examining the role of phosphate in glycosyl transfer reactions of Cellulomonas uda cellobiose phosphorylase using D-glucal as donor substrate (2012), Carbohydr. Res., 356, 224-232.
[Ye 2012] Ye, X.; Zhang, C.; Zhang, Y.H. Engineering a large protein by combined rational and random approaches: stabilizing the Clostridium thermocellum cellobiose phosphorylase (2012), Mol. Biosyst., 8, 1815-1823.
[De Winter 2015] De Winter, K.; Van Renterghem, L.; Wuyts, K.; Pelantova, H.; Kren, V.; Soetaert, W.; Desmet, T. Chemoenzymatic synthesis of beta-D-glucosides using cellobiose phosphorylase from Clostridium thermocellum (2015), Adv. Synth. Catal., 357, 1961-1969.
[Chomvong 2014] Chomvong, K.; Kordic, V.; Li, X.; Bauer, S.; Gillespie, A.E.; Ha, S.J.; Oh, E.J.; Galazka, J.M.; Jin, Y.S.; Cate, J.H. Overcoming inefficient cellobiose fermentation by cellobiose phosphorylase in the presence of xylose (2014), Biotechnol. Biofuels, 7, 85.
[Hamura 2013] Hamura, K.; Saburi, W.; Matsui, H.; Mori, H. Modulation of acceptor specificity of Ruminococcus albus cellobiose phosphorylase through site-directed mutagenesis (2013), Carbohydr. Res., 379, 21-25.
[Ha 2013] Ha, S.; Galazka, J.; Joong Oh, E.; Kordic, V.; Kim, H.; Jin, Y.; Cate, J. Energetic benefits and rapid cellobiose fermentation by Saccharomyces cerevisiae expressing cellobiose phosphorylase and mutant cellodextrin transporters (2013), Metab. Eng., 15, 134-143.
[Kim 2018a] Kim, S.; Himmel, M.; Bomble, Y.; Westpheling, J. Expression of a cellobiose phosphorylase from Thermotoga maritima in Caldicellulosiruptor bescii improves the phosphorolytic pathway and results in a dramatic increase in cellulolytic activity (2018), Appl. Environ. Microbiol., 84, e02348-17 .
[Kim 2019] Kim, S.K.; Chung, D.; Himmel, M.E.; Bomble, Y.J.; Westpheling, J. Heterologous co-expression of two beta-glucanases and a cellobiose phosphorylase resulted in a significant increase in the cellulolytic activity of the Caldicellulosiruptor bescii exoproteome (2019), J. Ind. Microbiol. Biotechnol., 46, 687-695 .
[Chomvong 2017] Chomvong, K.; Lin, E.; Blaisse, M.; Gillespie, A.E.; Cate, J.H. Relief of xylose binding to cellobiose phosphorylase by a single distal mutation (2017), ACS Synth. Biol., 6, 206-210 .
[Zhong 2019] Zhong, C.; Luley-Goedl, C.; Nidetzky, B. Product solubility control in cellooligosaccharide production by coupled cellobiose and cellodextrin phosphorylase (2019), Biotechnol. Bioeng., 116, 2146-2155 .
[Liu 2019] Liu, N.; Fosses, A.; Kampik, C.; Parsiegla, G.; Denis, Y.; Vita, N.; Fierobe, H.P.; Perret, S. In vitro and in vivo exploration of the cellobiose and cellodextrin phosphorylases panel in Ruminiclostridium cellulolyticum implication for cellulose catabolism (2019), Biotechnol. Biofuels, 12, 208 .
[Kim 2018b] Kim, H.; Oh, E.J.; Lane, S.T.; Lee, W.H.; Cate, J.H.D.; Jin, Y.S. Enhanced cellobiose fermentation by engineered Saccharomyces cerevisiae expressing a mutant cellodextrin facilitator and cellobiose phosphorylase (2018), J. Biotechnol., 275, 53-59 .
[Lee 2017] Lee, W.H.; Jin, Y.S. Evaluation of ethanol production activity by engineered Saccharomyces cerevisiae fermenting cellobiose through the phosphorolytic pathway in simultaneous saccharification and fermentation of cellulose (2017), J. Microbiol. Biotechnol., 27, 1649-1656 .
[Devendran 2016] Devendran, S.; Abdel-Hamid, A.; Evans, A.; Iakiviak, M.; Kwon, I.; MacKie, R.; Cann, I. Multiple cellobiohydrolases and cellobiose phosphorylases cooperate in the ruminal bacterium Ruminococcus albus 8 to degrade cellooligosaccharides (2016), Sci. Rep., 6, 35342 .
[Wu 2017] Wu, Y.; Mao, G.; Fan, H.; Song, A.; Zhang, Y.P.; Chen, H. Biochemical properties of GH94 cellodextrin phosphorylase THA_1941 from a thermophilic eubacterium Thermosipho africanus TCF52B with cellobiose phosphorylase activity (2017), Sci. Rep., 7, 4849 .